EC 2.7.11.28: tropomyosin kinase (BRENDA)

Protein in Gallus gallus: studied in [deBelle 1987, Montgomery 1984, Watson 1988]
Natural substrates and products in Gallus gallus: ATP + alpha-tropomyosin -> ADP + O-phosphotropomyosin (involved in phosphorylation of embryonal skeletal muscle proteins) [Watson 1988]
Substrates and products in Gallus gallus: ATP + casein -> ADP + phosphocasein [deBelle 1987]; ATP + histone II-A -> ADP + phosphohistone II-A [deBelle 1987]; ATP + phosphorylase b -> ADP + phosphophosphorylase b [deBelle 1987]; ATP + phosvitin -> ADP + phosphophosvitin [deBelle 1987]; ATP + tropomyosin -> ADP + O-phosphotropomyosin (beta-tropomyosin from turkey gizzard) [deBelle 1987]; ATP + tropomyosin -> ADP + O-phosphotropomyosin (alpha-tropomyosin subunit preferred over beta-tropomyosin subunit) [deBelle 1987, Montgomery 1984]; ATP + troponin complex -> ADP + phosphotroponin complex (from rabbit skeletal muscle) [deBelle 1987]; no substrates are smooth muscle myosin light chain from turkey gizzard, tropomyosin from platelet and erythrocyte from chicken gizzard and smooth muscle [deBelle 1987, Montgomery 1984]; ATP + tropomyosin -> ADP + O-phosphotropomyosin (other poor substrates are beta-tropomyosin from chicken leg muscle, rabbit skeletal muscle) [Montgomery 1984]; ATP + tropomyosin -> ADP + O-phosphotropomyosin (the phosphorylation site is a single serine-residue close to COOH-terminus, i.e Ser-283) [Montgomery 1984]; no substrates are gamma- or beta-tropomyosin from smooth muscle from chicken gizzard [Montgomery 1984]; alphaalpha-tropomyosin + ATP -> ? [Watson 1988]; ATP + alpha-tropomyosin[264-284] -> ? [Watson 1988]; ATP + beta-tropomyosin[264-284] -> ? [Watson 1988]; ATP + His-276-beta-tropomyosin[264-284] -> ? [Watson 1988]; ATP + Ile-284-beta-tropomyosin[264-284] -> ? [Watson 1988]; ATP + KLKYKAISEELDHALNDITS(P)L -> ? (peptide beta[264-284]) [Watson 1988]; ATP + KLKYKAISEELDHALNDMTS(P)I -> ? (peptide alpha[264-284]) [Watson 1988]; ATP + KLKYKAISEELDNALNDITS(P)I -> ? (peptide Ile-284-beta[264-284]) [Watson 1988]; ATP + KLKYKAISEELDNALNDITS(P)L -> ? (peptide His-276-beta[264-284]) [Watson 1988]; ATP + KLKYKAISEELDNALNDMTS(P)L -> ? (peptide Met-281-beta[264-284]) [Watson 1988]; ATP + Met-281-beta-tropomyosin[264-284] -> ? [Watson 1988]; ATP + tropomyosin -> ADP + O-phosphotropomyosin [Watson 1988]; betabeta-tropomyosin + ATP -> ? [Watson 1988]
Cofactors in Gallus gallus: no activation by cAMP or calmodulin [deBelle 1987, Montgomery 1984]
Metals and ions in Gallus gallus: Mg2+ (requirement) [deBelle 1987, Montgomery 1984]; no activation by Ca2+ [deBelle 1987, Montgomery 1984]
Activators (+) in Gallus gallus: DTT (requirement) [deBelle 1987]
Inhibitors (-) in Gallus gallus: no inhibition by heparin [deBelle 1987]; Ca2+ (3 mM) [Montgomery 1984]; KCl (high concentrations) [Montgomery 1984]
KM in Gallus gallus: 0.05 mM for alpha-tropomyosin (37°C, pH 7.5, skeletal alpha-tropomyosin) [deBelle 1987]; 0.2 mM for ATP (37°C, pH 7.5) [deBelle 1987]; 0.047 mM for alphaalpha-tropomyosin (37°C, pH 7.5) [Watson 1988]; 0.264 mM for betabeta-tropomyosin (37°C, pH 7.5) [Watson 1988]; 0.33 mM for Met-281-beta-tropomyosin[264-284] (37°C, pH 7.5) [Watson 1988]; 0.5 mM for alpha-tropomyosin[264-284] (37°C, pH 7.5) [Watson 1988]; 0.66 mM for beta-tropomyosin[264-284] (37°C, pH 7.5) [Watson 1988]; 1.36 mM for Ile-284-beta-tropomyosin[264-284] (37°C, pH 7.5) [Watson 1988]; 1.48 mM for His-276-beta-tropomyosin[264-284] (37°C, pH 7.5) [Watson 1988]
Specific activity in Gallus gallus: 0.0594 µmol/min/mg [deBelle 1987]; 0.0004 µmol/min/mg [Montgomery 1984]
Source tissue in Gallus gallus: embryo [deBelle 1987, Montgomery 1984, Watson 1988]; not in adult chicken or adult rabbit skeletal muscle [deBelle 1987]; muscle (thigh and leg) [deBelle 1987, Montgomery 1984, Watson 1988]
Molecular weight in Gallus gallus: 252000 Da (gel filtration) [deBelle 1987]
pH optimum in Gallus gallus: 7.5 [deBelle 1987]
pH range in Gallus gallus: 6.2-9.5 (about half-maximal activity at pH 6.2 and 9.5) [deBelle 1987]
Temperature optimum in Gallus gallus: 37 °C (about) [deBelle 1987]
Temperature range in Gallus gallus: 22-40 °C (about 10% of maximal activity at 22°C and about 60% of maximal activity at 40°C) [deBelle 1987]
Stability in Gallus gallus: highly purified enzyme is very unstable upon further purification [deBelle 1987]
Storage in Gallus gallus: 4°C, in 10% sucrose at least 2 weeks [deBelle 1987]
Purification in Gallus gallus: partial [deBelle 1987, Montgomery 1984]

Protein in Homo sapiens: studied in [Cranston 2017]
Inhibitors (-) in Homo sapiens: pegcantratinib (previously CT327) [Cranston 2017]
Names used in Homo sapiens: TRK [Cranston 2017]; tropomyosin receptor kinase [Cranston 2017]

Protein in Oryctolagus cuniculus: studied in [deBelle 1987]
Source tissue in Oryctolagus cuniculus: not in adult chicken or adult rabbit skeletal muscle [deBelle 1987]

References:
[deBelle 1987] deBelle, I.; Mak, A.S. Isolation and characterization of tropomyosin kinase from chicken embryo (1987), Biochim. Biophys. Acta, 925, 17-26.
[Montgomery 1984] Montgomery, K.; Mak, A.S. In vitro phosphorylation of tropomyosin by a kinase from chicken embryo (1984), J. Biol. Chem., 259, 5555-5560.
[Watson 1988] Watson, M.H.; Taneja, A.K.; Hodges, R.S.; Mak, A.S. Phosphorylation of alphaalpha- and betabeta-tropomyosin and synthetic peptide analogues (1988), Biochemistry, 27, 4506-4512.
[Cranston 2017] Cranston, A.; Stocken, D.D.; Stamp, E.; Roblin, D.; Hamlin, J.; Langtry, J.; Plummer, R.; Ashworth, A.; Burn, J.; Rajan, N. Tropomyosin receptor antagonism in cylindromatosis (TRAC), an early phase trial of a topical tropomyosin kinase inhibitor as a treatment for inherited CYLD defective skin tumours study protocol for a randomised controlled trial (2017), Trials, 18, 111 .